RHEA:43960: a 1-acyl-sn-glycero-3-phospho-(1D-myo-inositol) + octadecanoyl-CoA = a 1-acyl-2-octadecanoyl-sn-glycero-3-phospho-(1D-myo-inositol) + CoA

Left side:
- a 1-acyl-sn-glycero-3-phospho-(1D-myo-inositol) [1-acyl-sn-glycero-3-phospho-1D-myo-inositol(1−)]: CHEBI:64771; formula C10H17O12PR, charge -1; SMILES *C(=O)OC[C@@H](O)COP(=O)([O-])O[C@@H]1[C@H](O)[C@H](O)[C@@H](O)[C@H](O)[C@H]1O
- octadecanoyl-CoA [stearoyl-CoA(4−)]: CHEBI:57394; formula C39H66N7O17P3S, charge -4; SMILES CCCCCCCCCCCCCCCCCC(=O)SCCNC(=O)CCNC(=O)[C@H](O)C(C)(C)COP(=O)([O-])OP(=O)([O-])OC[C@H]1O[C@@H](n2cnc3c(N)ncnc32)[C@H](O)[C@@H]1OP(=O)([O-])[O-]
Right side:
- a 1-acyl-2-octadecanoyl-sn-glycero-3-phospho-(1D-myo-inositol) [1-acyl-2-stearoyl-sn-glycero-3-phospho-(1D-myo-inositol)(1−)]: CHEBI:83939; formula C28H51O13PR, charge -1; SMILES *C(=O)OC[C@H](COP(=O)([O-])O[C@@H]1[C@H](O)[C@H](O)[C@@H](O)[C@H](O)[C@H]1O)OC(=O)CCCCCCCCCCCCCCCCC
- CoA [coenzyme A(4−)]: CHEBI:57287; formula C21H32N7O16P3S, charge -4; SMILES CC(C)(COP(=O)([O-])OP(=O)([O-])OC[C@H]1O[C@@H](n2cnc3c(N)ncnc32)[C@H](O)[C@@H]1OP(=O)([O-])[O-])[C@@H](O)C(=O)NCCC(=O)NCCS
Reaction SMILES (left to right): *C(=O)OC[C@@H](O)COP(=O)([O-])O[C@@H]1[C@H](O)[C@H](O)[C@@H](O)[C@H](O)[C@H]1O.CCCCCCCCCCCCCCCCCC(=O)SCCNC(=O)CCNC(=O)[C@H](O)C(C)(C)COP(=O)([O-])OP(=O)([O-])OC[C@H]1O[C@@H](N2C=NC3=C2N=CN=C3N)[C@H](O)[C@@H]1OP(=O)([O-])[O-]>>*C(=O)OC[C@H](COP(=O)([O-])O[C@@H]1[C@H](O)[C@H](O)[C@@H](O)[C@H](O)[C@H]1O)OC(=O)CCCCCCCCCCCCCCCCC.CC(C)(COP(=O)([O-])OP(=O)([O-])OC[C@H]1O[C@@H](N2C=NC3=C2N=CN=C3N)[C@H](O)[C@@H]1OP(=O)([O-])[O-])[C@@H](O)C(=O)NCCC(=O)NCCS
Status: approved, chemically balanced.

Enzymes curated in Swiss-Prot (4 proteins, 4 organisms):
- Mus musculus (Mouse): Lclat1, Lysocardiolipin acyltransferase 1 (Q3UN02; physiological direction left-to-right; experimental; PMID:20668164)
- Danio rerio (Zebrafish) (Brachydanio rerio): lclat1, Lysocardiolipin acyltransferase 1 (Q6NYV8; physiological direction left-to-right; by similarity)
- Gallus gallus (Chicken): LCLAT1, Lysocardiolipin acyltransferase 1 (Q5F3X0; physiological direction left-to-right; by similarity)
- Homo sapiens (Human): LCLAT1, Lysocardiolipin acyltransferase 1 (Q6UWP7; physiological direction left-to-right; by similarity)

Literature: PMID:20668164
